Type: protein
Organism: Homo sapiens

Targets:
1. [this protein] up-regulates the activity of Pyrimidine biosynthesis (phenotype) (indirect). PMID 15096496
2. [this protein] up-regulates the quantity of (S)-dihydroorotate (small molecule) by chemical modification. PMID 28552578
3. [this protein] up-regulates the quantity of L-glutamate(1-) (small molecule) by chemical modification. PMID 28552578
4. [this protein] up-regulates the quantity of N-carbamoyl-L-aspartate(2-) (small molecule) by chemical modification. PMID 28552578
5. [this protein] up-regulates the quantity of carbamoyl phosphate(2-) (small molecule) by chemical modification. PMID 24332717
6. [this protein] down-regulates the quantity of L-aspartate(1-) (small molecule) by chemical modification. PMID 28552578
7. [this protein] down-regulates the quantity of L-glutamine zwitterion (small molecule) by chemical modification. PMID 28552578
8. [this protein] down-regulates the quantity of N-carbamoyl-L-aspartate(2-) (small molecule) by chemical modification. PMID 28552578
9. [this protein] down-regulates the quantity of carbamoyl phosphate(2-) (small molecule) by chemical modification. PMID 28552578
10. [this protein] down-regulates the quantity of glutamine (small molecule) by chemical modification. PMID 24332717
11. [this protein] down-regulates the quantity of hydrogencarbonate (small molecule) by chemical modification. PMID 28552578
12. [this protein] up-regulates the activity of [this protein] by phosphorylation at Thr1037. PMID 11986331

Regulator: CAD
Identifier: P27708
Protein name: Multifunctional protein CAD